Organism: Geobacter sulfurreducens (strain ATCC 51573 / DSM 12127 / PCA)

Sub-pathway: CMP-3-deoxy-D-manno-octulosonate from 3-deoxy-D-manno-octulosonate and CTP
Step 1 of 1: 3-deoxy-manno-octulosonate cytidylyltransferase, gene kdsB (GSU1896), UniProt Q74BY2, EC 2.7.7.38
  3-deoxy-alpha-D-manno-oct-2-ulosonate + CTP = CMP-3-deoxy-beta-D-manno-octulosonate + diphosphate [RHEA:23448]
  Location: Cytoplasm
  Function: Activates KDO (a required 8-carbon sugar) for incorporation into bacterial lipopolysaccharide in Gram-negative bacteria.
  Evidence for the pathway: by sequence model

Pathway: CMP-3-deoxy-D-manno-octulosonate biosynthesis (nucleotide-sugar biosynthesis) in Geobacter sulfurreducens (strain ATCC 51573 / DSM 12127 / PCA).
